Reaction: PMF (MNXM01) [side 1] + alpha-lactose (MNXM1104434) [side 1] = PMF (MNXM01) [side 2] + alpha-lactose (MNXM1104434) [side 2]
Mass and charge balanced. Transport between compartments.

The same reaction in each source database:
- MetaCyc: H+ [outside] + alpha-lactose [outside] <=> H+ [inside] + alpha-lactose [inside]
- ModelSEED: H+ [outside] + LACT [outside] = H+ [inside] + LACT [inside]
- VMH: h [extracellular] + Lactose [extracellular] => h [cytosol] + Lactose [cytosol]
- VMH: h [periplasm] + Lactose [periplasm] => h [cytosol] + Lactose [cytosol]

Names: lactose:proton symport; TRANS-RXN-24.cp; Lactose transport via proton symport; lactose permease; TRANS-RXNAVI-26524.ce.brachyexp.LACTOSE_LACTOSE

Source identifiers: MetaCyc TRANS-RXN-24, ModelSEED rxn08781, ModelSEED rxn10169, VMH LCTSt, VMH LCTStpp
MetaNetX MNXR188317
